Comprehensive Transcriptomic Comparison between Porcine CD8− and CD8+ Gamma Delta T Cells Revealed Distinct Immune Phenotype
Comprehensive Transcriptomic Comparison between Porcine CD8− and CD8+ Gamma Delta T Cells Revealed Distinct Immune Phenotype. Sangwook Kim, et al. Animals (Basel). 2021 Aug;11(8):2165. PMC8388496, F4

PPIs were drawn using significant genes in each main pathway: (A) cytokine-cytokine receptor interaction; (B) T cell receptor signaling pathway; (C) B cell receptor signaling pathway.

Possible Homo sapiens genes, matched automatically to the figure's text: TEC, MAPK13, NCK1, CBLB, IL12RB2, ICOS, PIK3R1, CSF1, GHR, LCK, CD40LG, TNFRSF11A, CD28, IFNG, CD8B, TNF, CD8A, XCL1, TNFRSF9, FASLG, FAS, CXCR6, CXCR3, CX3CR1, CCL16, CD27, CCR9, CCL3L3, PIK3AP1, CD79B, CD19, SYK, VAV2, NFKBIA
